Relations of Homo sapiens lauroyl-CoA(4-) in Recon X, through Pathway Commons
The pairs below are inferred automatically from reactions and complexes. Any citations are for those, not for the pair itself.

lauroyl-CoA(4-) is produced from 3-oxotetradecanoyl-CoA [PMID 1121274, 1550553, 1679347, 3194209, 6378901, 8241273]; FAD [PMID 20195903, 20490924]; coenzyme A(4-) [PMID 1121274, 1550553, 1679347, 3194209, 3955080, 6378901 and 6 more]; decanoyl-CoA(4-) [PMID 11756679, 15507492]; malonyl-CoA(5-) [PMID 11756679, 15507492]; myristoyl-CoA(4-) [PMID 11411544, 20195903, 20490924]; trans-dodec-2-enoyl-CoA(4-) [PMID 12654921].
lauroyl-CoA(4-) is used to produce (S)-3-hydroxylauroyl-CoA [PMID 1730577]; acetyl-CoA(4-) [PMID 11411544, 20195903, 20490924]; coenzyme A(4-) [PMID 1436039, 2669958, 3955080, 9498103, 11756679, 12828998 and 1 more]; decanoyl-CoA(4-) [PMID 11411544, 20195903, 20490924]; hydrogen peroxide [PMID 6240978, 7876265, 11411544, 17603022]; myristoyl-CoA(4-) [PMID 2669958, 11756679, 15507492]; trans-dodec-2-enoyl-CoA(4-) [PMID 1540149, 1774065, 3597357, 6240978, 7876265, 12654921 and 2 more]; ubiquinol-10 [PMID 1774065, 3597357, 6240978, 7876265, 17603022].
lauroyl-CoA(4-) reacts with (R)-carnitine [PMID 3955080, 9498103, 12828998]; FAD [PMID 1730577, 20195903, 20490924]; coenzyme A(4-) [PMID 11411544, 20195903, 20490924]; coenzyme Q10 [PMID 1774065, 3597357, 6240978, 7876265, 17603022]; malonyl-CoA(5-) [PMID 2669958, 11756679, 15507492].